KCNMB4: pathway-derived functional interactions
Reactome functional interaction network. Organism: Homo sapiens.

KCNMB4 is acted on by [catalysis] PRKG1, PRKG2.
KCNMB4 is functionally linked, without direction, to [same complex] KCNMA1.